Compound: Benzene oxide
KEGG compound C01782
Also called: Arene oxide

Properties
Formula: C6H6O
Exact mass: 94.0419
Mol weight: 94.11

Pathways
Chemical carcinogenesis - reactive oxygen species (map05208)

Networks
CYP-mediated ROS formation (cancer) (nt06251)

Cross-references
PubChem: 4912
NIKKAJI: J59.393A
